Pathway figure: SFN-induced ferroptosis pathway
Paper: Effective ferroptotic small-cell lung cancer cell death from SLC7A11 inhibition by sulforaphane. Yuko Iida, et al. Oncol Lett. 2021 Jan;21(1):71. PMC7716721, Figure 4
Text mining of the figure suggests these Homo sapiens genes: SLC7A11, SFN, GPX4

Caption: An overview of the SFN-induced ferroptosis pathway. SFN-induced ferroptosis observed in small cell lung cancer cells is triggered by the inhibition of SLC7A11, resulting in decreased intracellular levels of Cys and GSH. This effect leads to the accumulation of iron-dependent lipid ROS. Ferroptosis is inhibited by ferrostatin-1 and DFO. SFN, sulforaphane; SLC7A11, cystine/glutamate antiporter xCT; Cys, cysteine; GSH, glutathione; ROS, reactive oxygen species; DFO, deferoxamine; Glu, glutamate; TFR: transferrin receptor; GPX4, glutathione peroxidase4.
